polyprenyldihydroxybenzoate methyltransferase
Rhea reaction RHEA:44452

Enzyme classification: EC 2.1.1.114, polyprenyldihydroxybenzoate methyltransferase
Equation: a 3,4-dihydroxy-5-(all-trans-polyprenyl)benzoate + S-adenosyl-L-methionine = a 4-hydroxy-3-methoxy-5-(all-trans-polyprenyl)benzoate + S-adenosyl-L-homocysteine + H(+)
Left side:
- a 3,4-dihydroxy-5-(all-trans-polyprenyl)benzoate: POLYMER:10930; formula C7H5O4(C5H8)n, charge (-1)(0)n; polymer of CHEBI:64694
- S-adenosyl-L-methionine [S-adenosyl-L-methionine zwitterion]: CHEBI:59789; formula C15H23N6O5S, charge 1; SMILES C[S+](CC[C@H]([NH3+])C(=O)[O-])C[C@H]1O[C@@H](n2cnc3c(N)ncnc32)[C@H](O)[C@@H]1O
Right side:
- a 4-hydroxy-3-methoxy-5-(all-trans-polyprenyl)benzoate: POLYMER:10931; formula C8H7O4(C5H8)n, charge (-1)(0)n; polymer of CHEBI:84443
- S-adenosyl-L-homocysteine [S-adenosyl-L-homocysteine zwitterion]: CHEBI:57856; formula C14H20N6O5S, charge 0; SMILES Nc1ncnc2c1ncn2[C@@H]1O[C@H](CSCC[C@H]([NH3+])C(=O)[O-])[C@@H](O)[C@H]1O
- H(+) [hydron]: CHEBI:15378; formula H, charge 1; SMILES [H+]
Status: approved, chemically balanced.
Gene Ontology function: GO:0010420 polyprenyldihydroxybenzoate methyltransferase activity
Cross-references: MetaCyc RXN-11757; KEGG R08771
General form of 5 reaction(s):
- 3,4-dihydroxy-5-(all-trans-hexaprenyl)benzoate + S-adenosyl-L-methionine = 4-hydroxy-3-methoxy-5-(all-trans-hexaprenyl)benzoate + S-adenosyl-L-homocysteine + H(+) (RHEA:14121)
- 3,4-dihydroxy-5-(all-trans-heptaprenyl)benzoate + S-adenosyl-L-methionine = 4-hydroxy-3-methoxy-5-(all-trans-heptaprenyl)benzoate + S-adenosyl-L-homocysteine + H(+) (RHEA:44480)
- 3,4-dihydroxy-5-(all-trans-octaprenyl)benzoate + S-adenosyl-L-methionine = 4-hydroxy-3-methoxy-5-(all-trans-octaprenyl)benzoate + S-adenosyl-L-homocysteine + H(+) (RHEA:44484)
- 3,4-dihydroxy-5-(all-trans-nonaprenyl)benzoate + S-adenosyl-L-methionine = 4-hydroxy-3-methoxy-(5-all-trans-nonaprenyl)benzoate + S-adenosyl-L-homocysteine + H(+) (RHEA:44488)
- 3,4-dihydroxy-5-(all-trans-decaprenyl)benzoate + S-adenosyl-L-methionine = 4-hydroxy-3-methoxy-5-(all-trans-decaprenyl)benzoate + S-adenosyl-L-homocysteine + H(+) (RHEA:44492)

Enzymes curated in Swiss-Prot (3 proteins, 3 organisms):
- Arabidopsis thaliana (Mouse-ear cress): COQ3, Ubiquinone biosynthesis O-methyltransferase, mitochondrial (O49354; by sequence model)
- Candida albicans (Yeast): COQ3, Ubiquinone biosynthesis O-methyltransferase, mitochondrial (O93995; by sequence model)
- Dictyostelium discoideum (Social amoeba): coq3, Ubiquinone biosynthesis O-methyltransferase, mitochondrial (Q54XD0; by sequence model)

Literature: PMID:38425362, PMID:10419476, PMID:10777520
